Pathway: peptidoglycan recycling
Organism: Shigella boydii serotype 18 (strain CDC 3083-94 / BS512)

Class: Cell wall biogenesis

Member: Anhydro-N-acetylmuramic acid kinase, gene anmK (SbBS512_E1832), UniProt B2U2E0, EC 2.7.1.170
  1,6-anhydro-N-acetyl-beta-muramate + ATP + H2O = N-acetyl-D-muramate 6-phosphate + ADP + H(+) [RHEA:24952]
  Function: Catalyzes the specific phosphorylation of 1,6-anhydro-N-acetylmuramic acid (anhMurNAc) with the simultaneous cleavage of the 1,6-anhydro ring, generating MurNAc-6-P. Is required for the utilization of anhMurNAc either imported from the medium or derived from its own cell wall murein, and thus plays a role in cell wall recycling.
  Evidence for the pathway: by sequence model
Member: N-acetylmuramic acid 6-phosphate etherase, gene murQ (SbBS512_E2800), UniProt B2TX17, EC 4.2.1.126
  N-acetyl-D-muramate 6-phosphate + H2O = N-acetyl-D-glucosamine 6-phosphate + (R)-lactate [RHEA:26410]
  Evidence for the pathway: by sequence model
Member: Beta-hexosaminidase, gene nagZ (SbBS512_E2216), UniProt B2U513, EC 3.2.1.52
  Hydrolysis of terminal non-reducing N-acetyl-D-hexosamine residues in N-acetyl-beta-D-hexosaminides.
  Location: Cytoplasm
  Evidence for the pathway: by sequence model
